CNTN
Organism: Homo sapiens
Source: CellChatDB complex, pathway

Members (7):
1. CNTN1, CNTN2, L1CAM, NFASC, NOTCH1, NOTCH2, NRCAM